2AR-mGluR2 complex

Organism: Homo sapiens

Subunits
Alpha-2A adrenergic receptor (ADRA2A, UniProt P08913). Alpha-2 adrenergic receptors mediate the catecholamine- induced inhibition of adenylate cyclase through the action of G proteins. The rank order of potency for agonists of this receptor is oxymetazoline > clonidine > epinephrine > norepinephrine > phenylephrine > dopamine > p-synephrine > p-tyramine > serotonin = p-octopamine. For antagonists, the rank order is yohimbine > phentolamine = mianserine > chlorpromazine = spiperone = prazosin > propanolol > alprenolol = pindolol
Glutamate receptor 2 (GRIA2, UniProt P42262). Ionotropic glutamate receptor. L-glutamate acts as an excitatory neurotransmitter at many synapses in the central nervous system. Binding of the excitatory neurotransmitter L- glutamate induces a conformation change, leading to the opening of the cation channel, and thereby converts the chemical signal to an electrical impulse. The receptor then desensitizes rapidly and enters a transient inactive state, characterized by the presence of bound agonist